Geranyl diphosphate biosynthesis in Mucor circinelloides f. lusitanicus (Mucor racemosus var. lusitanicus)

Class: Isoprenoid biosynthesis

Sub-pathway: geranyl diphosphate from dimethylallyl diphosphate and isopentenyl diphosphate
Step 1 of 1: Geranylgeranyl pyrophosphate synthase, gene carG, UniProt Q9P885, EC 2.5.1.-, 2.5.1.1, 2.5.1.29, 2.5.1.10
  isopentenyl diphosphate + dimethylallyl diphosphate = (2E)-geranyl diphosphate + diphosphate [RHEA:22408] PMID:12695851
  isopentenyl diphosphate + (2E)-geranyl diphosphate = (2E,6E)-farnesyl diphosphate + diphosphate [RHEA:19361] PMID:12695851
  isopentenyl diphosphate + (2E,6E)-farnesyl diphosphate = (2E,6E,10E)-geranylgeranyl diphosphate + diphosphate [RHEA:17653] PMID:12695851
  Cofactors: Mg(2+)
  Location: Cytoplasm
  Function: Catalyzes the trans-addition of the three molecules of IPP onto DMAPP to form geranylgeranyl pyrophosphate.
  Evidence for the pathway: experimental (PMID:12695851)
